1-hexadecanoyl-2-(5Z,8Z,11Z,14Z-eicosatetraenoyl)-sn-glycero-3-phosphocholine + 1,2-di-(9Z-octadecenoyl)-sn-glycero-3-phosphoethanolamine = N-(5Z,8Z,11Z,14Z-eicosatetraenoyl)-1,2-di-(9Z-octadecenoyl)-sn-glycero-3-phosphoethanolamine + 1-hexadecanoyl-sn-glycero-3-phosphocholine + H(+)
Rhea reaction RHEA:45476

Left side:
- 1-hexadecanoyl-2-(5Z,8Z,11Z,14Z-eicosatetraenoyl)-sn-glycero-3-phosphocholine [1-palmitoyl-2-arachidonoyl-sn-glycero-3-phosphocholine]: CHEBI:73003; formula C44H80NO8P, charge 0; SMILES CCCCC/C=C\C/C=C\C/C=C\C/C=C\CCCC(=O)O[C@H](COC(=O)CCCCCCCCCCCCCCC)COP(=O)([O-])OCC[N+](C)(C)C
- 1,2-di-(9Z-octadecenoyl)-sn-glycero-3-phosphoethanolamine [1,2-dioleoyl-sn-glycero-3-phosphoethanolamine zwitterion]: CHEBI:74986; formula C41H78NO8P, charge 0; SMILES CCCCCCCC/C=C\CCCCCCCC(=O)OC[C@H](COP(=O)([O-])OCC[NH3+])OC(=O)CCCCCCC/C=C\CCCCCCCC
Right side:
- N-(5Z,8Z,11Z,14Z-eicosatetraenoyl)-1,2-di-(9Z-octadecenoyl)-sn-glycero-3-phosphoethanolamine [N-arachidonoyl-1,2-dioleoyl-sn-glycero-3-phosphoethanolamine(1−)]: CHEBI:85277; formula C61H107NO9P, charge -1; SMILES CCCCC/C=C\C/C=C\C/C=C\C/C=C\CCCC(=O)NCCOP(=O)([O-])OC[C@@H](COC(=O)CCCCCCC/C=C\CCCCCCCC)OC(=O)CCCCCCC/C=C\CCCCCCCC
- 1-hexadecanoyl-sn-glycero-3-phosphocholine: CHEBI:72998; formula C24H50NO7P, charge 0; SMILES CCCCCCCCCCCCCCCC(=O)OC[C@@H](O)COP(=O)([O-])OCC[N+](C)(C)C
- H(+) [hydron]: CHEBI:15378; formula H, charge 1; SMILES [H+]
Reaction SMILES (left to right): CCCCC/C=C\C/C=C\C/C=C\C/C=C\CCCC(=O)O[C@H](COC(=O)CCCCCCCCCCCCCCC)COP(=O)([O-])OCC[N+](C)(C)C.CCCCCCCC/C=C\CCCCCCCC(=O)OC[C@H](COP(=O)([O-])OCC[NH3+])OC(=O)CCCCCCC/C=C\CCCCCCCC>>CCCCC/C=C\C/C=C\C/C=C\C/C=C\CCCC(=O)NCCOP(=O)([O-])OC[C@@H](COC(=O)CCCCCCC/C=C\CCCCCCCC)OC(=O)CCCCCCC/C=C\CCCCCCCC.CCCCCCCCCCCCCCCC(=O)OC[C@@H](O)COP(=O)([O-])OCC[N+](C)(C)C.[H+]
Status: approved, chemically balanced.
Specific form of: a 1,2-diacyl-sn-glycero-3-phosphoethanolamine + a 1,2-diacyl-sn-glycero-3-phosphocholine = an N-acyl-1,2-diacyl-sn-glycero-3-phosphoethanolamine + a 1-acyl-sn-glycero-3-phosphocholine + H(+) (RHEA:45192)

Enzymes curated in Swiss-Prot (3 proteins, 3 organisms):
- Homo sapiens (Human): PLAAT5, Phospholipase A and acyltransferase 5 (Q96KN8; physiological direction left-to-right; experimental; PMID:19000777)
- Mus musculus (Mouse): Plaat5, Phospholipase A and acyltransferase 5 (Q9CPX5; physiological direction left-to-right; experimental; PMID:19000777)
- Rattus norvegicus (Rat): Plaat5, Phospholipase A and acyltransferase 5 (Q4KLN5; physiological direction left-to-right; experimental; PMID:17158102)

Literature: PMID:17158102, PMID:19000777
